Caption: Proposed general biosynthetic pathway of plant phenolics (A) and terpenoids (B). DMAPP: dimethylallyl pyrophosphate; IPP: isopentenyl pyrophosphate; MEP: methylerythritol phosphate; MVA: mevalonic acid.
Paper: Natural products of medicinal plants: biosynthesis and bioengineering in post-genomic era. Li Guo, et al. Hortic Res. 2022;9:uhac223. PMC9720450, F1
Pathway figure: Natural products of medicinal plants: biosynthesis and bioengineering in post-genomic era
